Exchange in Escherichia coli str. K-12 substr. DH10B
Subsystem of iECDH10B_1368, a genome-scale metabolic model of Escherichia coli str. K-12 substr. DH10B. It holds 4 reactions and 5 genes.

reaction | equation | compartment | EC | gene rule | PMID
GTHPi_copy2: Glutathione peridoxase | 2 Reduced glutathione + Hydrogen peroxide -> Oxidized glutathione + 2 H2O | cytosol | 1.11.1.9 | btuE [ECDH10B_1846] | -
SLCYSS: O-acetyl-L-serine sulfhydrylase | O-Acetyl-L-serine + Thiosulfate -> Acetate + S-Sulfo-L-cysteine | cytosol | 2.5.1.47 | cysM [ECDH10B_2586] | -
AGMPTRCtpp: Agmatine/putrescine antiporter (periplasm) | Agmatine [periplasm] + Putrescine [cytosol] <-> Agmatine [cytosol] + Putrescine [periplasm] | several | - | pheP [ECDH10B_0534] | -
DGUNC: Diguanylate cyclase | 2 GTP -> Cyclic diguanosine monophosphate + 2 Diphosphate | cytosol | - | lsrD [ECDH10B_1646] or lsrC [ECDH10B_1645] | -